Organism: Chlamydomonas moewusii (Chlamydomonas eugametos)

Member: Light-independent protochlorophyllide reductase subunit B, gene chlB, UniProt P17652, EC 1.3.7.7
  chlorophyllide a + oxidized 2[4Fe-4S]-[ferredoxin] + 2 ADP + 2 phosphate = protochlorophyllide a + reduced 2[4Fe-4S]-[ferredoxin] + 2 ATP + 2 H2O [RHEA:28202]
  Cofactors: [4Fe-4S] cluster
  Location: Plastid, chloroplast
  Function: Component of the dark-operative protochlorophyllide reductase (DPOR) that uses Mg-ATP and reduced ferredoxin to reduce ring D of protochlorophyllide (Pchlide) to form chlorophyllide a (Chlide). This reaction is light-independent. The NB-protein (ChlN-ChlB) is the catalytic component of the complex.
  Evidence for the pathway: by sequence model

Pathway: chlorophyll biosynthesis (light-independent) (porphyrin-containing compound metabolism) in Chlamydomonas moewusii (Chlamydomonas eugametos).
